DAND5 (Homo sapiens): relations recorded in Comparative Toxicogenomics Database

DAND5 is affected by Arsenic [PMID 31135185]; all-trans-retinoic acid [PMID 23724009]; benzo[a]pyrene [PMID 27901495]; butanal [PMID 26079696]; copper(II) sulfate [PMID 19549813]; doxorubicin [PMID 30031762]; methylmercury chloride [PMID 28001369]; naphthoquinone [PMID 23811387]; nickel atom [PMID 25583101]; silicon dioxide [PMID 25895662]; sunitinib [PMID 31533062].